yqhC regulon
Escherichia coli str. K-12 substr. MG1655, Abasy Atlas

Regulator gene: b3010, DNA-binding transcriptional activator YqhC

Activated targets (2):
- yqhD (b3011), NADPH-dependent aldehyde reductase: strong evidence
- dkgA (b3012), methylglyoxal reductase/isobutyraldehyde reductase/β-keto ester reductase/2,5-diketo-D-gluconate reductase: strong evidence
